Regulon: NorR regulon
Organism: Marinomonas sp. MWYL1
Source: RegPrecise 3
Regulator type: Transcription factor
Regulation mode: activator (repressor)
Size: 2 genes in 2 operons
Method: comparative genomics reconstruction; positions are relative to the first gene's start codon
Biological process: Nitrosative stress response
Effector: Nitric oxide
Regulator family: Fis
Regulator locus tag: Mmwyl1_0067
Regulog: NorR - Oceanospirillales/Alteromonadales

Regulated operons:
Operon hmp
  Sites: TCGTGTCAATTTGACTCAA at -178 (score 5.1); GTGAGTCTTATTGACTCTA at -134 (score 4.8)
  hmp (Mmwyl1_0066): Flavohemoprotein, nitric oxide dioxygenase
Operon norR
  Sites: TAGAGTCAATAAGACTCAC at -35 (score 4.8); TTGAGTCAAATTGACACGA at 9 (score 5.1)
  norR (Mmwyl1_0067): anaerobic nitric oxide reductase transcription regulator, Fis family
